ydbK-ompN
Escherichia coli K-12 MG1655, RegulonDB 14.5

Location: 1435760-1440784, reverse strand
Promoter sequences: the transcription start is the capital letter

Genes in order:
1. ydbK (b1378): putative pyruvate-flavodoxin oxidoreductase
2. ompN (b1377): outer membrane porin N

Transcription units:
- ompN, from promoter ompNp (sigma70), start -120 from ompN, sequence tatgtattatcttcgatacattcaccagacttattatcatttcagaggaattatttgattAaggttttacttaaggcgtaa. Weak evidence, PMID 29211019, 32571968.
- ydbK, ompN, from promoter ydbKp4 (sigma38), start -62 from ydbK, sequence cgctgatgtgggggacacaaaagcgaaaatgcagaagaaagccatttgctaaaattgaaaGattactactgggcgcgcagc. Weak evidence, PMID 22515487.
- ydbK, ompN, from promoter ydbKp, start -47 from ydbK, sequence cacaaaagcgaaaatgcagaagaaagccatttgctaaaattgaaagattactactgggcgCgcagcaatttcgtgcgcccc; activated by SoxS. Weak evidence, PMID 22515487.
- ydbK, from promoter ydbKp, start -47 from ydbK, sequence cacaaaagcgaaaatgcagaagaaagccatttgctaaaattgaaagattactactgggcgCgcagcaatttcgtgcgcccc; activated by SoxS. Weak evidence.
